Complex: Clathrin, endocytosis-mediating complex, CLTB variant
Organism: Homo sapiens
Complex Portal accession: CPX-26710
Also called: CLTB-CLH17 complex; CLTB-CLTCL2 complex
Assembly: Heterohexamer

Building block of the polyhedral coat of coated pits and vesicles, forming a polymeric mechanical scaffold on the vesicle surface. Endocytosis-mediating complex; involved in the intracellular trafficking of a wide range of cargo, clathrin is a major route for internalization of many membrane lipids and proteins. Clathrin is also involved in various cellular and biological processes such as chromosomal segregation during mitosis and organelle biogenesis. While clathrin's heavy chain is well-conserved, light-chain specificity is said to be both tissue and specific-specific, and there is some suggestion that lattices formed from mixtures of clathrin with CLTA (CPX-26707) and CLTB have different assembly properties and are more efficient in membrane deformation compared to lattices with only one type of neuronal light chain.

Properties: Clathrin’s light and heavy chains interact to form a "fidget-spinner like" triskelion composed of three highly extended subunits that radiate from a central hub. The N-terminus of the heavy chain is located in the terminal domain, while the C-terminus lies at the vertex. The heavy chain's terminal domain is a seven-blade beta-propeller, connected to a linker formed of alpha-helical zig-zag. The proximal segment is largely formed of the clathrin heavy-chain repeat (CHCR) larger repeating motif of about 145 amino acids or five alpha-helical zigzags. A clathrin “leg” is approximately 500 angstroms long and, with the exception of a globular element at the N-terminus of the heavy chain, it is uniform in thickness. The leg's characteristic curl consists of a proximal segment, a knee, a distal segment, an ankle, a linker, and a terminal domain. Triskelions assemble into a coat in which the legs interdigitate to create a lattice of open hexagonal and pentagonal faces in a range of designs. Clathrin assemblies include mini-coats with tetrahedral symmetry, hexagonal barrels with D6 symmetry, and footballs with icosahedral symmetry.

Gene Ontology: clathrin complex (GO:0071439); structural molecule activity (GO:0005198); intracellular protein transport (GO:0006886); clathrin-dependent endocytosis (GO:0072583)

Components:
CLTB (Clathrin light chain B, UniProt P09497), 3 copies
CLTC (Clathrin heavy chain 1, UniProt Q00610), 3 copies

Evidence: biological system reconstruction evidence based on orthology evidence used in manual assertion (ECO:0005544)
References: PMID 34970544, PMID 36759616, PMID 30975920, PMID 32907943